Organism: Bacillus cereus (strain AH820)

Member: D-alanine--D-alanyl carrier protein ligase, gene dltA (BCAH820_1461), UniProt B7JFV5, EC 6.2.1.54
  holo-[D-alanyl-carrier protein] + D-alanine + ATP = D-alanyl-[D-alanyl-carrier protein] + AMP + diphosphate [RHEA:55132]
  Location: Cytoplasm
  Evidence for the pathway: by sequence model
Member: D-alanyl carrier protein, gene dltC (BCAH820_1459), UniProt B7JFV3
  Location: Cytoplasm
  Function: Carrier protein involved in the D-alanylation of lipoteichoic acid (LTA). The loading of thioester-linked D-alanine onto DltC is catalyzed by D-alanine--D-alanyl carrier protein ligase DltA. The DltC-carried D-alanyl group is further transferred to cell membrane phosphatidylglycerol (PG) by forming an ester bond, probably catalyzed by DltD. D-alanylation of LTA plays an important role in modulating the properties of the cell wall in Gram-positive bacteria, influencing the net charge of the cell wall.
  Evidence for the pathway: by sequence model

Pathway: lipoteichoic acid biosynthesis (cell wall biogenesis) in Bacillus cereus (strain AH820).
